Canonical Wnt signaling pathway ( C. elegans endoderm induction Wnt signaling pathway Diagram )
Source: INOH, through Pathway Commons. Organism: Homo sapiens.
Genes (48): AGRN, CBY1, CD44, CTNNB1, CTNNBIP1, DKK1, DKK2, DKK3, DKK4, FRZB, GPC1, GPC4, HSPG2, KREMEN1, KREMEN2, LEF1, LRP5, LRP6, NLK, SDC1, SDC2, SDC3, SDC4, SFRP2, SFRP4, TCF7, TCF7L1, TCF7L2, WIF1, WNT1, WNT10A, WNT10B, WNT11, WNT16, WNT2, WNT2B, WNT3, WNT3A, WNT4, WNT5A, WNT5B, WNT6, WNT7A, WNT7B, WNT8A, WNT8B, WNT9A, WNT9B
These relations were computed from reaction records, so a cited paper may support only one of the underlying steps. Where INOH names a whole class, such as kinases, every member is listed, tested or not.

Binary relations derived from the pathway's reactions:
- NLK changes the state of TCF7, TCF7L1 [PMID 10380924, 10391247, 12556497, 15066285, 15473860, 23256519 and 1 more].
- NLK controls phosphorylation of LEF1 [PMID 10380924, 10391247, 12482967, 12556497, 15066285, 15473860 and 5 more]; TCF7, TCF7L1, TCF7L2 [PMID 10380924, 10391247, 12556497, 15066285, 15473860].
- Found in complexes with one another: AGRN, WNT1.
- Found in complexes with one another: AGRN, WNT10A.
- Found in complexes with one another: AGRN, WNT10B.
- Found in complexes with one another: AGRN, WNT11.
- Found in complexes with one another: AGRN, WNT16.
- Found in complexes with one another: AGRN, WNT2.
- Found in complexes with one another: AGRN, WNT2B.
- Found in complexes with one another: AGRN, WNT3.
- Found in complexes with one another: AGRN, WNT3A.
- Found in complexes with one another: AGRN, WNT4.
- Found in complexes with one another: AGRN, WNT5A.
- Found in complexes with one another: AGRN, WNT5B.
- Found in complexes with one another: AGRN, WNT6.
- Found in complexes with one another: AGRN, WNT7A.
- Found in complexes with one another: AGRN, WNT7B.
- Found in complexes with one another: AGRN, WNT8A.
- Found in complexes with one another: AGRN, WNT8B.
- Found in complexes with one another: AGRN, WNT9A.
- Found in complexes with one another: AGRN, WNT9B.
- Found in complexes with one another: CD44, WNT1.
- Found in complexes with one another: CD44, WNT10A.
- Found in complexes with one another: CD44, WNT10B.
- Found in complexes with one another: CD44, WNT11.
- Found in complexes with one another: CD44, WNT16.
- Found in complexes with one another: CD44, WNT2.
- Found in complexes with one another: CD44, WNT2B.
- Found in complexes with one another: CD44, WNT3.
- Found in complexes with one another: CD44, WNT3A.
- Found in complexes with one another: CD44, WNT4.
- Found in complexes with one another: CD44, WNT5A.
- Found in complexes with one another: CD44, WNT5B.
- Found in complexes with one another: CD44, WNT6.
- Found in complexes with one another: CD44, WNT7A.
- Found in complexes with one another: CD44, WNT7B.
- Found in complexes with one another: CD44, WNT8A.
- Found in complexes with one another: CD44, WNT8B.
- Found in complexes with one another: CD44, WNT9A.
- Found in complexes with one another: CD44, WNT9B.
- Found in complexes with one another: FRZB, WNT1.
- Found in complexes with one another: FRZB, WNT10A.
- Found in complexes with one another: FRZB, WNT10B.
- Found in complexes with one another: FRZB, WNT11.
- Found in complexes with one another: FRZB, WNT16.
- Found in complexes with one another: FRZB, WNT2.
- Found in complexes with one another: FRZB, WNT2B.
- Found in complexes with one another: FRZB, WNT3.
- Found in complexes with one another: FRZB, WNT3A.
- Found in complexes with one another: FRZB, WNT4.
- Found in complexes with one another: FRZB, WNT5A.
- Found in complexes with one another: FRZB, WNT5B.
- Found in complexes with one another: FRZB, WNT6.
- Found in complexes with one another: FRZB, WNT7A.
- Found in complexes with one another: FRZB, WNT7B.
- Found in complexes with one another: FRZB, WNT8A.
- Found in complexes with one another: FRZB, WNT8B.
- Found in complexes with one another: FRZB, WNT9A.
- Found in complexes with one another: FRZB, WNT9B.
- Found in complexes with one another: GPC1, WNT1.
- Found in complexes with one another: GPC1, WNT10A.
- Found in complexes with one another: GPC1, WNT10B.
- Found in complexes with one another: GPC1, WNT11.
- Found in complexes with one another: GPC1, WNT16.
- Found in complexes with one another: GPC1, WNT2.
- Found in complexes with one another: GPC1, WNT2B.
- Found in complexes with one another: GPC1, WNT3.
- Found in complexes with one another: GPC1, WNT3A.
- Found in complexes with one another: GPC1, WNT4.
- Found in complexes with one another: GPC1, WNT5A.
- Found in complexes with one another: GPC1, WNT5B.
- Found in complexes with one another: GPC1, WNT6.
- Found in complexes with one another: GPC1, WNT7A.
- Found in complexes with one another: GPC1, WNT7B.
- Found in complexes with one another: GPC1, WNT8A.
- Found in complexes with one another: GPC1, WNT8B.
- Found in complexes with one another: GPC1, WNT9A.
- Found in complexes with one another: GPC1, WNT9B.
- Found in complexes with one another: GPC4, WNT1.
- Found in complexes with one another: GPC4, WNT10A.
- Found in complexes with one another: GPC4, WNT10B.
- Found in complexes with one another: GPC4, WNT11.
- Found in complexes with one another: GPC4, WNT16.
- Found in complexes with one another: GPC4, WNT2.
- Found in complexes with one another: GPC4, WNT2B.
- Found in complexes with one another: GPC4, WNT3.
- Found in complexes with one another: GPC4, WNT3A.
- Found in complexes with one another: GPC4, WNT4.
- Found in complexes with one another: GPC4, WNT5A.
- Found in complexes with one another: GPC4, WNT5B.
- Found in complexes with one another: GPC4, WNT6.
- Found in complexes with one another: GPC4, WNT7A.
- Found in complexes with one another: GPC4, WNT7B.
- Found in complexes with one another: GPC4, WNT8A.
- Found in complexes with one another: GPC4, WNT8B.
- Found in complexes with one another: GPC4, WNT9A.
- Found in complexes with one another: GPC4, WNT9B.
- Found in complexes with one another: HSPG2, WNT1.
- Found in complexes with one another: HSPG2, WNT10A.
- Found in complexes with one another: HSPG2, WNT10B.
- Found in complexes with one another: HSPG2, WNT11.
- Found in complexes with one another: HSPG2, WNT16.
- Found in complexes with one another: HSPG2, WNT2.
- Found in complexes with one another: HSPG2, WNT2B.
- Found in complexes with one another: HSPG2, WNT3.
- Found in complexes with one another: HSPG2, WNT3A.
- Found in complexes with one another: HSPG2, WNT4.
- Found in complexes with one another: HSPG2, WNT5A.
- Found in complexes with one another: HSPG2, WNT5B.
- Found in complexes with one another: HSPG2, WNT6.
- Found in complexes with one another: HSPG2, WNT7A.
- Found in complexes with one another: HSPG2, WNT7B.
- Found in complexes with one another: HSPG2, WNT8A.
- Found in complexes with one another: HSPG2, WNT8B.
- Found in complexes with one another: HSPG2, WNT9A.
- Found in complexes with one another: HSPG2, WNT9B.
- Found in complexes with one another: SDC1, WNT1.
- Found in complexes with one another: SDC1, WNT10A.
- Found in complexes with one another: SDC1, WNT10B.
- Found in complexes with one another: SDC1, WNT11.
- Found in complexes with one another: SDC1, WNT16.
- Found in complexes with one another: SDC1, WNT2.
- Found in complexes with one another: SDC1, WNT2B.
- Found in complexes with one another: SDC1, WNT3.
- Found in complexes with one another: SDC1, WNT3A.
- Found in complexes with one another: SDC1, WNT4.
- Found in complexes with one another: SDC1, WNT5A.
- Found in complexes with one another: SDC1, WNT5B.
- Found in complexes with one another: SDC1, WNT6.
- Found in complexes with one another: SDC1, WNT7A.
- Found in complexes with one another: SDC1, WNT7B.
- Found in complexes with one another: SDC1, WNT8A.
- Found in complexes with one another: SDC1, WNT8B.
- Found in complexes with one another: SDC1, WNT9A.
- Found in complexes with one another: SDC1, WNT9B.
- Found in complexes with one another: SDC2, WNT1.
- Found in complexes with one another: SDC2, WNT10A.
- Found in complexes with one another: SDC2, WNT10B.
- Found in complexes with one another: SDC2, WNT11.
- Found in complexes with one another: SDC2, WNT16.
- Found in complexes with one another: SDC2, WNT2.
- Found in complexes with one another: SDC2, WNT2B.
- Found in complexes with one another: SDC2, WNT3.
- Found in complexes with one another: SDC2, WNT3A.
- Found in complexes with one another: SDC2, WNT4.
- Found in complexes with one another: SDC2, WNT5A.
- Found in complexes with one another: SDC2, WNT5B.
- Found in complexes with one another: SDC2, WNT6.
- Found in complexes with one another: SDC2, WNT7A.
- Found in complexes with one another: SDC2, WNT7B.
- Found in complexes with one another: SDC2, WNT8A.
- Found in complexes with one another: SDC2, WNT8B.
- Found in complexes with one another: SDC2, WNT9A.
- Found in complexes with one another: SDC2, WNT9B.
- Found in complexes with one another: SDC3, WNT1.
- Found in complexes with one another: SDC3, WNT10A.
- Found in complexes with one another: SDC3, WNT10B.
- Found in complexes with one another: SDC3, WNT11.
- Found in complexes with one another: SDC3, WNT16.
- Found in complexes with one another: SDC3, WNT2.
- Found in complexes with one another: SDC3, WNT2B.
- Found in complexes with one another: SDC3, WNT3.
- Found in complexes with one another: SDC3, WNT3A.
- Found in complexes with one another: SDC3, WNT4.
- Found in complexes with one another: SDC3, WNT5A.
- Found in complexes with one another: SDC3, WNT5B.
- Found in complexes with one another: SDC3, WNT6.
- Found in complexes with one another: SDC3, WNT7A.
- Found in complexes with one another: SDC3, WNT7B.
- Found in complexes with one another: SDC3, WNT8A.
- Found in complexes with one another: SDC3, WNT8B.
- Found in complexes with one another: SDC3, WNT9A.
- Found in complexes with one another: SDC3, WNT9B.
- Found in complexes with one another: SDC4, WNT1.
- Found in complexes with one another: SDC4, WNT10A.
- Found in complexes with one another: SDC4, WNT10B.
- Found in complexes with one another: SDC4, WNT11.
- Found in complexes with one another: SDC4, WNT16.
- Found in complexes with one another: SDC4, WNT2.
- Found in complexes with one another: SDC4, WNT2B.
- Found in complexes with one another: SDC4, WNT3.
- Found in complexes with one another: SDC4, WNT3A.
- Found in complexes with one another: SDC4, WNT4.
- Found in complexes with one another: SDC4, WNT5A.
- Found in complexes with one another: SDC4, WNT5B.
- Found in complexes with one another: SDC4, WNT6.
- Found in complexes with one another: SDC4, WNT7A.
- Found in complexes with one another: SDC4, WNT7B.
- Found in complexes with one another: SDC4, WNT8A.
- Found in complexes with one another: SDC4, WNT8B.
- Found in complexes with one another: SDC4, WNT9A.
- Found in complexes with one another: SDC4, WNT9B.
- Found in complexes with one another: SFRP2, WNT1.
- Found in complexes with one another: SFRP2, WNT10A.
- Found in complexes with one another: SFRP2, WNT10B.
- Found in complexes with one another: SFRP2, WNT11.
- Found in complexes with one another: SFRP2, WNT16.
- Found in complexes with one another: SFRP2, WNT2.
- Found in complexes with one another: SFRP2, WNT2B.
- Found in complexes with one another: SFRP2, WNT3.
- Found in complexes with one another: SFRP2, WNT3A.
- Found in complexes with one another: SFRP2, WNT4.
- Found in complexes with one another: SFRP2, WNT5A.
- Found in complexes with one another: SFRP2, WNT5B.
- Found in complexes with one another: SFRP2, WNT6.
- Found in complexes with one another: SFRP2, WNT7A.
- Found in complexes with one another: SFRP2, WNT7B.
- Found in complexes with one another: SFRP2, WNT8A.
- Found in complexes with one another: SFRP2, WNT8B.
- Found in complexes with one another: SFRP2, WNT9A.
- Found in complexes with one another: SFRP2, WNT9B.
- Found in complexes with one another: SFRP4, WNT1.
- Found in complexes with one another: SFRP4, WNT10A.
- Found in complexes with one another: SFRP4, WNT10B.
- Found in complexes with one another: SFRP4, WNT11.
- Found in complexes with one another: SFRP4, WNT16.
- Found in complexes with one another: SFRP4, WNT2.
- Found in complexes with one another: SFRP4, WNT2B.
- Found in complexes with one another: SFRP4, WNT3.
- Found in complexes with one another: SFRP4, WNT3A.
- Found in complexes with one another: SFRP4, WNT4.
- Found in complexes with one another: SFRP4, WNT5A.
- Found in complexes with one another: SFRP4, WNT5B.
- Found in complexes with one another: SFRP4, WNT6.
- Found in complexes with one another: SFRP4, WNT7A.
- Found in complexes with one another: SFRP4, WNT7B.
- Found in complexes with one another: SFRP4, WNT8A.
- Found in complexes with one another: SFRP4, WNT8B.
- Found in complexes with one another: SFRP4, WNT9A.
- Found in complexes with one another: SFRP4, WNT9B.
- Found in complexes with one another: WIF1, WNT1.
- Found in complexes with one another: WIF1, WNT10A.
- Found in complexes with one another: WIF1, WNT10B.
- Found in complexes with one another: WIF1, WNT11.
- Found in complexes with one another: WIF1, WNT16.
- Found in complexes with one another: WIF1, WNT2.
- Found in complexes with one another: WIF1, WNT2B.
- Found in complexes with one another: WIF1, WNT3.
- Found in complexes with one another: WIF1, WNT3A.
- Found in complexes with one another: WIF1, WNT4.
- Found in complexes with one another: WIF1, WNT5A.
- Found in complexes with one another: WIF1, WNT5B.
- Found in complexes with one another: WIF1, WNT6.
- Found in complexes with one another: WIF1, WNT7A.
- Found in complexes with one another: WIF1, WNT7B.
- Found in complexes with one another: WIF1, WNT8A.
- Found in complexes with one another: WIF1, WNT8B.
- Found in complexes with one another: WIF1, WNT9A.
- Found in complexes with one another: WIF1, WNT9B.
- Found in complexes with one another: DKK1, KREMEN1, LRP5 [PMID 27524201].
- Found in complexes with one another: DKK2, KREMEN1, LRP6 [PMID 27524201].
- Found in complexes with one another: DKK3, KREMEN1, LRP5.
- Found in complexes with one another: DKK4, KREMEN1, LRP5.
- Found in complexes with one another: DKK1, KREMEN2, LRP5.
- Found in complexes with one another: DKK2, KREMEN2, LRP6.
- Found in complexes with one another: DKK3, KREMEN2, LRP6.
- Found in complexes with one another: DKK4, KREMEN2, LRP6.
- Found in complexes with one another: DKK2, LRP5.
- Found in complexes with one another: DKK1, LRP6 [PMID 27524201].
- Found in complexes with one another: CBY1, CTNNB1.
- Found in complexes with one another: CTNNB1, CTNNBIP1 [PMID 21885566].